Left side:
- UDP-alpha-D-galactose [UDP-α-D-galactose(2−)] (inside): CHEBI:66914; formula C15H22N2O17P2, charge -2; SMILES O=c1ccn([C@@H]2O[C@H](COP(=O)([O-])OP(=O)([O-])O[C@H]3O[C@H](CO)[C@H](O)[C@H](O)[C@H]3O)[C@@H](O)[C@H]2O)c(=O)[nH]1
- CMP [cytidine 5'-monophosphate(2−)] (outside): CHEBI:60377; formula C9H12N3O8P, charge -2; SMILES Nc1ccn([C@@H]2O[C@H](COP(=O)([O-])[O-])[C@@H](O)[C@H]2O)c(=O)n1
Right side:
- UDP-alpha-D-galactose [UDP-α-D-galactose(2−)] (outside): CHEBI:66914; formula C15H22N2O17P2, charge -2; SMILES O=c1ccn([C@@H]2O[C@H](COP(=O)([O-])OP(=O)([O-])O[C@H]3O[C@H](CO)[C@H](O)[C@H](O)[C@H]3O)[C@@H](O)[C@H]2O)c(=O)[nH]1
- CMP [cytidine 5'-monophosphate(2−)] (inside): CHEBI:60377; formula C9H12N3O8P, charge -2; SMILES Nc1ccn([C@@H]2O[C@H](COP(=O)([O-])[O-])[C@@H](O)[C@H]2O)c(=O)n1
Reaction SMILES (left to right): O=C1C=CN([C@@H]2O[C@H](COP(=O)([O-])OP(=O)([O-])O[C@H]3O[C@H](CO)[C@H](O)[C@H](O)[C@H]3O)[C@@H](O)[C@H]2O)C(=O)N1.NC1=NC(=O)N([C@@H]2O[C@H](COP(=O)([O-])[O-])[C@@H](O)[C@H]2O)C=C1>>O=C1C=CN([C@@H]2O[C@H](COP(=O)([O-])OP(=O)([O-])O[C@H]3O[C@H](CO)[C@H](O)[C@H](O)[C@H]3O)[C@@H](O)[C@H]2O)C(=O)N1.NC1=NC(=O)N([C@@H]2O[C@H](COP(=O)([O-])[O-])[C@@H](O)[C@H]2O)C=C1
Status: approved, transport across a membrane, chemically balanced.

Enzymes curated in Swiss-Prot (4 proteins, 4 organisms):
- Homo sapiens (Human): SLC35A2, UDP-galactose translocator (P78381; experimental; PMID:12682060)
- Bos taurus (Bovine): SLC35A2, UDP-galactose translocator (Q58DA6; by similarity)
- Canis lupus familiaris (Dog) (Canis familiaris): SLC35A2, UDP-galactose translocator (Q8WMS0; by similarity)
- Mus musculus (Mouse): Slc35a2, UDP-galactose translocator (Q9R0M8; by similarity)

Literature: PMID:12682060

These participants make up RHEA:74603: UDP-alpha-D-galactose(in) + CMP(out) = UDP-alpha-D-galactose(out) + CMP(in)
